OR2M2
Organism: Homo sapiens
Identifier: Q96R28
Protein name: Olfactory receptor 2M2

Regulation collected from pathway and interaction resources:
1. E2F4 (Transcription factor E2F4) regulates transcription of OR2M2 [HTRIdb; PMID 17531812]

Intercellular roles and location: cell surface, plasma membrane, receptor, transmembrane